Pathway figure: Innate immune system pathways showing Native American ancestry enrichment
Paper: Admixture-enabled selection for rapid adaptive evolution in the Americas. Emily T. Norris, et al. Genome Biol. 2020;21:29. PMC7006128, F6
Candidate Homo sapiens genes, from OCR of the figure and alias matching: LBP, LY96, CD14, TLR4, TLR9, AIM2, MYD88, CASP1, IRAK4, ISG15, CCL3, CCL3L3, CXCL10, IFNK

Caption: Innate immune system pathways showing Native American ancestry enrichment. Illustration of three interconnected pathways from the innate immune system—the RIG-I-like receptor signaling pathway, the Toll-like receptor signaling pathway, and the cytosolic DNA-sensing pathway—highlighting genes (proteins) that show Native American ancestry enrichment
